MNXR197831: (-)-endo-fenchol synthase

Reaction: (2E)-geranyl diphosphate + H2O = diphosphate + (-)-endo-fenchol
Mass and charge balanced.
Compounds:
- (2E)-geranyl diphosphate (MNXM100; chebi:58057), C10H17O7P2, charge -3, SMILES CC(C)=CCC/C(C)=C/COP(=O)([O-])OP(=O)([O-])[O-]
- H2O (WATER; mnx:WATER), H2O, charge 0, SMILES [H]O[H]
- diphosphate (MNXM11; chebi:33019), HO7P2, charge -3, SMILES [H]OP(=O)([O-])OP(=O)([O-])[O-]
- (-)-endo-fenchol (MNXM1371318; metacycM:CPD-685), C10H18O, charge 0, SMILES CC1(C)[C@H]2CC[C@](C)(C2)[C@@H]1O
EC numbers: 4.2.3.10 ((-)-endo-fenchol synthase)

The same reaction in each source database:
- MetaCyc 4.2.3.10-RXN: geranyl diphosphate + H2O => (-)-endo-fenchol + diphosphate
